KRT5 (keratin 5)
Signalling relations curated in SPIKE. Organism: Homo sapiens.

Interacts with: KRT7 (IP) [PMID 16339411]; APC (Y2H) [PMID 20936779]; EGFR (Y2H) [PMID 17145710]